Reaction: 2 PMF [side 1] + Mg(2+) [side 2] = 2 PMF [side 2] + Mg(2+) [side 1]
Mass and charge balanced. Transport between compartments.

The same reaction in each source database:
- BiGG: Magnesium [cytosol] + 2 H+ [periplasm] = 2 H+ [cytosol] + Magnesium [periplasm]
- ModelSEED: 2 H+ [inside] + Mg [outside] = 2 H+ [outside] + Mg [inside]

Names: Magnesium (Mg+2) transport in/out via proton antiport (periplasm); magnesium (Mg+2) transport in/out via proton antiport (periplasm); MG2t3_2pp; magnesium (Mg+2) transport in/out via proton antiport

Source identifiers: BiGG MG2t3_2pp, ModelSEED rxn08921
MetaNetX MNXR101508
